iSB619: Vitamins & Cofactor Biosynthesis
Organism: Staphylococcus aureus subsp. aureus N315
6 reactions and 5 genes.

reaction | equation | compartment | EC | gene rule | PMID
ACPpds: [acyl-carrier-protein] phosphodiesterase | Acyl carrier protein + H2O -> Apoprotein + H+ + Pantetheine 4'-phosphate | cytosol | 3.1.4.14 | SA_RS01205 | -
GTPCI: GTP cyclohydrolase I | GTP + H2O <-> 2-Amino-4-hydroxy-6-(erythro-1,2,3-trihydroxypropyl)dihydropteridine triphosphate + Formate + H+ | cytosol | 3.5.4.16 | SA_RS03895 | -
HEMEOS: Heme O synthase | Farnesyl diphosphate + H2O + Protoheme -> Heme O + Diphosphate | cytosol | 2.5.1.- | SA_RS05465 | -
MTHFR2: 5,10-methylenetetrahydrofolate reductase (NADH) | 2 H+ + 5,10-Methylenetetrahydrofolate + NADH -> 5-Methyltetrahydrofolate + NAD+ | cytosol | 1.5.1.20 | - | -
NNATr: Nicotinate-nucleotide adenylyltransferase | ATP + H+ + Nicotinate D-ribonucleotide -> Deamino-NAD+ + Diphosphate | cytosol | 2.7.7.18, 2.7.7.1 | SA_RS08025 | -
NPHS: Naphthoate synthase | O-Succinylbenzoyl-CoA <-> CoA + 1,4-Dihydroxy-2-naphthoate | cytosol | 4.1.3.36 | SA_RS05095 | -